Organism: Homo sapiens
Cofactors: 12 Magnesium
EC: 3.1.3.11
Copies in the complex: 4

Reactions catalysed:
Fructose 1,6-bisphosphate + Water => Fructose 6-phosphate + Phosphate
Fructose 6-phosphate + Phosphate => Fructose 1,6-bisphosphate + Water

Enzyme or complex: Fructose-1,6-bisphosphatase 1 (FBP1, UniProt P09467)